D-xylulose 5-phosphate:acyl-carrier protein glycolyltransferase system
EC 2.3.1.330
Class: Transferases > Acyltransferases > Transferring groups other than aminoacyl groups
Systematic name: D-xylulose 5-phosphate:acyl-carrier protein glycolyltransferase
Also called: sclQ1/sclQ2/sclQ3 (gene names); napB/napD (gene names); QncN/QncL (gene names)

## Reaction
- D-xylulose 5-phosphate + [acp] + a [lipoyl-carrier protein]-N6-[(R)-lipoyl]-L-lysine = D-glyceraldehyde 3-phosphate + glycolyl-[acp] + a [lipoyl-carrier protein]-N6-[(R)-dihydrolipoyl]-L-lysine (overall reaction)
- (1a) D-xylulose 5-phosphate + a [lipoyl-carrier protein]-N6-[(R)-lipoyl]-L-lysine = D-glyceraldehyde 3-phosphate + a [lipoyl-carrier protein]-N6-[glycolyl-(R)-dihydrolipoyl]-L-lysine
- (1b) a [lipoyl-carrier protein]-N6-[glycolyl-(R)-dihydrolipoyl]-L-lysine + [acp] = glycolyl-[acp] + a [lipoyl-carrier protein]-N6-[(R)-dihydrolipoyl]-L-lysine

## Reactions in KEGG
- D-Xylulose 5-phosphate + Acyl-carrier protein + Enzyme N6-(lipoyl)lysine <=> D-Glyceraldehyde 3-phosphate + Glycolyl-[acp] + [Protein]-N6-[(R)-dihydrolipoyl]-L-lysine (R13512)
- D-Xylulose 5-phosphate + Enzyme N6-(lipoyl)lysine <=> D-Glyceraldehyde 3-phosphate + [Lipoyl-carrier protein]-N6-[glycolyl-(R)-dihydrolipoyl]-L-lysine (R13513)
- [Lipoyl-carrier protein]-N6-[glycolyl-(R)-dihydrolipoyl]-L-lysine + Acyl-carrier protein <=> Glycolyl-[acp] + [Protein]-N6-[(R)-dihydrolipoyl]-L-lysine (R13514)

## Substrates
- D-xylulose 5-phosphate; acp; [lipoyl-carrier protein]-N6-[(R)-lipoyl]-L-lysine; [lipoyl-carrier protein]-N6-[glycolyl-(R)-dihydrolipoyl]-L-lysine

## Products
- D-glyceraldehyde 3-phosphate; glycolyl-[acp]; [lipoyl-carrier protein]-N6-[(R)-dihydrolipoyl]-L-lysine; [lipoyl-carrier protein]-N6-[glycolyl-(R)-dihydrolipoyl]-L-lysine

## Comment
- This enzyme system produces glycolyl-[acp] units that can be used by non-ribosomal peptide synthases. It catalyses a transketolase-like reaction on ketose phosphates derived from primary metabolism and transfers the resulting glycolyl moiety to a dedicated acyl-carrier protein. During the reaction cycle the glycolyl moiety is transferred first to a thiamine diphosphate cofactor, then to a lipoyl cofactor, and eventually to the acyl-carrier protein. While D-xylulose 5-phosphate is the best substrate, the enzyme can also accept D-fructose 6-phosphate and D-sedheptulose 7-phosphate. During the reaction the lipoyl cofactor is reduced to dihydrolipoyl, which must be oxidized back to lipoyl by an unknown enzyme.

## Orthologs
- D-xylulose 5-phosphate:acyl-carrier protein glycolyltransferase system subunit alpha (napB, qncN, K28322)
- D-xylulose 5-phosphate:acyl-carrier protein glycolyltransferase system subunit beta (napD, qncL, K28323)
- D-xylulose 5-phosphate:acyl-carrier protein glycolyltransferase system subunit beta (sclQ3, K28324)
- D-xylulose 5-phosphate:acyl-carrier protein glycolyltransferase system subunit beta (sclQ4, K28325)

## History
- EC 2.3.1.330 created 2025

## References
- Peng C et al. Hijacking a hydroxyethyl unit from a central metabolic ketose into a nonribosomal peptide assembly line. Proc Natl Acad Sci U S A 109:8540-5 (2012) PMID:22586110
- Alberti F et al. Triggering the expression of a silent gene cluster from genetically intractable bacteria results in scleric acid discovery. Chem Sci 10:453-463 (2019) PMID:30746093
